TYMS: innate immunity interactions
Curated in InnateDB. Organism: Homo sapiens.

- TYMS interacts with ILF3 (physical association; TYMS rna). coimmunoprecipitation, epithelial cell, cervical cancer cell line, PMID 17620417